Organism: Caenorhabditis elegans

Receptors in cell-cell communication lists:
1. crm-1: listed by Armingol 2022; TGF-B signaling; secreted; BMP5 to TGF-B-R; literature supported
2. daf-1 (Cell surface receptor daf-1): listed by Armingol 2022; TGF-B signaling; secreted; BMP to TGF-B-R; putative based on literature
3. daf-2 (Insulin-like receptor): listed by Armingol 2022; Lipid homeostasis; secreted; BMP (inhibits insulin activity in daf-2) to IGFR; putative based on literature
4. daf-4 (Cell surface receptor daf-4): listed by Armingol 2022; TGF-B signaling; secreted; BMP to TGF-B-R; literature supported
5. drag-1 (Repulsive guidance molecule B homolog drag-1): listed by Armingol 2022; TGF-B signaling; secreted; BMP5 to TGF-B-R; literature supported
6. gpn-1: listed by Armingol 2022; TGF-B signaling; secreted; BMP5 to Glypican (co-receptor) Frizzled homolog; putative based on data
7. let-23 (Receptor tyrosine-protein kinase let-23): listed by Armingol 2022; TGF-B signaling; secreted; BMP5 to EGF-R; putative based on data
8. lon-2: listed by Armingol 2022; TGF-B signaling; secreted; BMP5 to TGF-B-R; literature supported
9. sma-10 (Leucine-rich repeats and immunoglobulin-like domains protein sma-10): listed by Armingol 2022; TGF-B signaling; secreted; BMP5 to TGF-B-R; literature supported
10. sma-6 (Serine/threonine-protein kinase receptor sma-6): listed by Armingol 2022; TGF-B signaling; secreted; BMP5 to BMPRIB; literature supported

Ligand: dbl-1
Protein name: Protein dbl-1